Curated chemical-gene interactions, Comparative Toxicogenomics Database
Organism: Caenorhabditis elegans

Effects on cell and tissue processes:
- the compound results in increased positive regulation of protein sumoylation, in Tissues (PMID 29348603)

Compound: Sodium Chloride (MeSH D012965)
